UBL7-DT (Homo sapiens): relations recorded in Comparative Toxicogenomics Database
Pathway Commons computed the links between genes from records about chemicals. Many just mean that two genes share a chemical or a treatment in the cited papers.

UBL7-DT has its expression controlled by NOG [PMID 27188386].
UBL7-DT is affected by 4,4'-sulfonyldiphenol [PMID 27685785]; dorsomorphin [PMID 27188386]; methylmercury chloride [PMID 28001369]; phenylmercury acetate [PMID 27188386]; vorinostat [PMID 27188386].